Mogat1 (MGI:MGI:1915643)
Organism: Mus musculus
Type: Gene Ontology causal activity model

Annotated activities:
- Mogat1 has 2-acylglycerol O-acyltransferase activity [direct assay: PMID 12077311]
- Mogat1 has diacylglycerol O-acyltransferase activity [direct assay: PMID 12077311]
- Mogat1 acts causally upstream of or within diacylglycerol biosynthetic process [direct assay: PMID 12077311]
Other statements:
- Mogat1 (located in endoplasmic reticulum) [direct assay: PMID 12077311]
- Mogat1 (located in membrane) [direct assay: PMID 12077311]